MNXR200636: 4-galactosyl-N-acetylglucosaminide 3-alpha-L-fucosyltransferase

Reaction: GDP + beta-D-Gal-(1->4)-[alpha-L-Fuc-(1->3)]-beta-D-GlcNAc-(1->3)-{beta-D-Gal-(1->4)-[alpha-L-Fuc-(1->3)]-alpha-D-GlcNAc-(1->2)}2-[alpha-D,D-Hep-(1->3)]3-alpha-D-Glu-(1->3)-[alpha-D-Glu-(1->6)]3-alpha-D,D-Hep-(1->3)-beta-L-Fuc-(1->3)-alpha-D-GlcNAc-diphospho-ditrans,octacis-undecaprenol + H(+) = GDP-beta-L-fucose + beta-D-Gal-(1->4)-beta-D-GlcNAc-(1->3)-{beta-D-Gal-(1->4)-[alpha-L-Fuc-(1->3)]-alpha-D-GlcNAc-(1->2)}2-[alpha-D,D-Hep-(1->3)]3-alpha-D-Glu-(1->3)-[alpha-D-Glu-(1->6)]3-alpha-D,D-Hep-(1->3)-beta-L-Fuc-(1->3)-alpha-D-GlcNAc-diphospho-ditrans,octacis-undecaprenol
Mass and charge balanced.
Compounds:
- GDP (MNXM1103285; chebi:58189), C10H12N5O11P2, charge -3, SMILES NC1=NC2=C(N=CN2[C@@H]2O[C@H](COP(=O)([O-])OP(=O)([O-])[O-])[C@@H](O)[C@H]2O)C(=O)N1
- beta-D-Gal-(1->4)-[alpha-L-Fuc-(1->3)]-beta-D-GlcNAc-(1->3)-{beta-D-Gal-(1->4)-[alpha-L-Fuc-(1->3)]-alpha-D-GlcNAc-(1->2)}2-[alpha-D,D-Hep-(1->3)]3-alpha-D-Glu-(1->3)-[alpha-D-Glu-(1->6)]3-alpha-D,D-Hep-(1->3)-beta-L-Fuc-(1->3)-alpha-D-GlcNAc-diphospho-ditrans,octacis-undecaprenol (MNXM1560195; metacycM:CPD2DNV-40), C181H300N4O102P2, charge -2, SMILES CC(=O)N[C@H]1[C@H](O[C@H]2[C@@H](O)[C@@H](CO)O[C@@H](O[C@H]3[C@H](O[C@@H]4O[C@@H](C)[C@@H](O)[C@@H](O)[C@@H]4O)[C@@H](NC(C)=O)[C@@H](O[C@H]4[C@H](O[C@H]5[C@H](O[C@@H]6O[C@@H](C)[C@@H](O)[C@@H](O)[C@@H]6O)[C@@H](NC(C)=O)[C@@H](O[C@@H]6[C@@H](O[C@@H]7[C@H](O)[C@@H](O[C@@H]8[C@H](O)[C@@H](O[C@@H]9[C@@H](O)[C@@H](O[C@@H]%10[C@@H](O)[C@@H](OC[C@H]%11O[C@H](OC[C@H]%12O[C@H](O[C@H](CO)[C@H]%13O[C@H](O[C@H]%14[C@H](O)[C@@H](O[C@H]%15[C@H](O)[C@@H](CO)O[C@H](OP(=O)([O-])OP(=O)([O-])OC/C=C(/C)CC/C=C(/C)CC/C=C(/C)CC/C=C(/C)CC/C=C(/C)CC/C=C(/C)CC/C=C(/C)CC/C=C(/C)CC/C=C(\C)CC/C=C(\C)CCC=C(C)C)[C@@H]%15NC(C)=O)O[C@@H](C)[C@H]%14O)[C@@H](O)[C@@H](O)[C@@H]%13O)[C@H](O)[C@@H](O)[C@@H]%12O)[C@H](O)[C@@H](O)[C@@H]%11O)O[C@H](CO)[C@H]%10O)O[C@H](CO)[C@H]9O)O[C@H]([C@H](O)CO)[C@H]8O)O[C@H]([C@H](O)CO)[C@H]7O)O[C@H]([C@H](O)CO)[C@@H](O)[C@@H]6O)O[C@@H]5CO)O[C@H](CO)[C@H](O)[C@@H]4O)O[C@@H]3CO)[C@@H]2O)O[C@H](CO)[C@@H](O[C@@H]2O[C@H](CO)[C@H](O)[C@H](O)[C@H]2O)[C@@H]1O[C@@H]1O[C@@H](C)[C@@H](O)[C@@H](O)[C@@H]1O
- H(+) (MNXM1; mnx:PROTON), H, charge 1, SMILES [H+]
- GDP-beta-L-fucose (MNXM1364176; chebi:57273), C16H23N5O15P2, charge -2, SMILES C[C@@H]1O[C@H](OP(=O)([O-])OP(=O)([O-])OC[C@H]2O[C@@H](N3C=NC4=C3N=C(N)NC4=O)[C@H](O)[C@@H]2O)[C@@H](O)[C@H](O)[C@@H]1O
- beta-D-Gal-(1->4)-beta-D-GlcNAc-(1->3)-{beta-D-Gal-(1->4)-[alpha-L-Fuc-(1->3)]-alpha-D-GlcNAc-(1->2)}2-[alpha-D,D-Hep-(1->3)]3-alpha-D-Glu-(1->3)-[alpha-D-Glu-(1->6)]3-alpha-D,D-Hep-(1->3)-beta-L-Fuc-(1->3)-alpha-D-GlcNAc-diphospho-ditrans,octacis-undecaprenol (MNXM1560193; metacycM:CPD2DNV-39), C175H290N4O98P2, charge -2, SMILES CC(=O)N[C@H]1[C@H](O[C@H]2[C@@H](O)[C@@H](CO)O[C@@H](O[C@H]3[C@H](O[C@@H]4O[C@@H](C)[C@@H](O)[C@@H](O)[C@@H]4O)[C@@H](NC(C)=O)[C@@H](O[C@H]4[C@H](O[C@H]5[C@H](O[C@@H]6O[C@@H](C)[C@@H](O)[C@@H](O)[C@@H]6O)[C@@H](NC(C)=O)[C@@H](O[C@@H]6[C@@H](O[C@@H]7[C@H](O)[C@@H](O[C@@H]8[C@H](O)[C@@H](O[C@@H]9[C@@H](O)[C@@H](O[C@@H]%10[C@@H](O)[C@@H](OC[C@H]%11O[C@H](OC[C@H]%12O[C@H](O[C@H](CO)[C@H]%13O[C@H](O[C@H]%14[C@H](O)[C@@H](O[C@H]%15[C@H](O)[C@@H](CO)O[C@H](OP(=O)([O-])OP(=O)([O-])OC/C=C(/C)CC/C=C(/C)CC/C=C(/C)CC/C=C(/C)CC/C=C(/C)CC/C=C(/C)CC/C=C(/C)CC/C=C(/C)CC/C=C(\C)CC/C=C(\C)CCC=C(C)C)[C@@H]%15NC(C)=O)O[C@@H](C)[C@H]%14O)[C@@H](O)[C@@H](O)[C@@H]%13O)[C@H](O)[C@@H](O)[C@@H]%12O)[C@H](O)[C@@H](O)[C@@H]%11O)O[C@H](CO)[C@H]%10O)O[C@H](CO)[C@H]9O)O[C@H]([C@H](O)CO)[C@H]8O)O[C@H]([C@H](O)CO)[C@H]7O)O[C@H]([C@H](O)CO)[C@@H](O)[C@@H]6O)O[C@@H]5CO)O[C@H](CO)[C@H](O)[C@@H]4O)O[C@@H]3CO)[C@@H]2O)O[C@H](CO)[C@@H](O[C@@H]2O[C@H](CO)[C@H](O)[C@H](O)[C@H]2O)[C@@H]1O
EC numbers: 2.4.1.152 (4-galactosyl-N-acetylglucosaminide 3-alpha-L-fucosyltransferase)

The same reaction in each source database:
- MetaCyc RXN2DNV-34: GDP-beta-L-fucose + beta-D-Gal-(1->4)-beta-D-GlcNAc-(1->3)-{beta-D-Gal-(1->4)-[alpha-L-Fuc-(1->3)]-alpha-D-GlcNAc-(1->2)}2-[alpha-D,D-Hep-(1->3)]3-alpha-D-Glu-(1->3)-[alpha-D-Glu-(1->6)]3-alpha-D,D-Hep-(1->3)-beta-L-Fuc-(1->3)-alpha-D-GlcNAc-diphospho-ditrans,octacis-undecaprenol => beta-D-Gal-(1->4)-[alpha-L-Fuc-(1->3)]-beta-D-GlcNAc-(1->3)-{beta-D-Gal-(1->4)-[alpha-L-Fuc-(1->3)]-alpha-D-GlcNAc-(1->2)}2-[alpha-D,D-Hep-(1->3)]3-alpha-D-Glu-(1->3)-[alpha-D-Glu-(1->6)]3-alpha-D,D-Hep-(1->3)-beta-L-Fuc-(1->3)-alpha-D-GlcNAc-diphospho-ditrans,octacis-undecaprenol + H+ + GDP
